Candidate Homo sapiens genes, from OCR of the figure and alias matching: DKK1, PRD, CKAP4

Caption: The DKK1 and CKAP4 signalling axis. DKK1 binds to the extracellular region of CKAP4. CRD‐1 of DKK1 and LZD of CKAP4 are required for their interaction. PRD of CKAP4 binds to the SH3 domain of the p85 subunit upon DKK1 binding to CKAP4, resulting in the activation of the PI3K and Akt signalling pathway and the promotion of cell proliferation. CRD, cysteine‐rich domain; LZD, leucine‐rich domain; PRD, proline‐rich domain.
Paper: The Dickkopf1‐cytoskeleton‐associated protein 4 axis creates a novel signalling pathway and may represent a molecular target for cancer therapy. Akira Kikuchi, et al. Br J Pharmacol. 2017 Dec;174(24):4651-4665. PMC5727324, F4
Pathway figure: DKK1 and CKAP4 signalling axis
